Pathway: chorismate biosynthesis
Organism: Trichodesmium erythraeum (strain IMS101)

Class: Metabolic intermediate biosynthesis

Sub-pathway: chorismate from D-erythrose 4-phosphate and phosphoenolpyruvate
Step 3 of 7: 3-dehydroquinate dehydratase, gene aroQ (Tery_2664), UniProt Q111G7, EC 4.2.1.10
  3-dehydroquinate = 3-dehydroshikimate + H2O [RHEA:21096]
  Evidence for the pathway: by sequence model
Step 7 of 7: Chorismate synthase, gene aroC (Tery_2866), UniProt Q110N5, EC 4.2.3.5
  5-O-(1-carboxyvinyl)-3-phosphoshikimate = chorismate + phosphate [RHEA:21020]
  Cofactors: FMNH2
  Function: Catalyzes the anti-1,4-elimination of the C-3 phosphate and the C-6 proR hydrogen from 5-enolpyruvylshikimate-3-phosphate (EPSP) to yield chorismate, which is the branch point compound that serves as the starting substrate for the three terminal pathways of aromatic amino acid biosynthesis. This reaction introduces a second double bond into the aromatic ring system.
  Evidence for the pathway: by sequence model
